Reaction: sucrose + alpha-D-galactosyl-(1->3)-1D-myo-inositol = myo-inositol + raffinose
Mass and charge balanced.

The same reaction in each source database:
- BiGG: Myo-Inositol + Raffinose C18H32O16 = 1 alpha D Galactosyl myo inositol C12H22O11 + Sucrose C12H22O11
- KEGG: alpha-D-Galactosyl-(1->3)-1D-myo-inositol + Sucrose <=> myo-Inositol + Raffinose
- KEGG: Galactinol + Sucrose <=> myo-Inositol + Raffinose
- Rhea: alpha-D-galactosyl-(1->3)-1D-myo-inositol + sucrose = raffinose + myo-inositol
- ModelSEED: Sucrose + Galactinol = L-Inositol + Melitose

Names: 1-alpha-D-Galactosyl-myo-inositol:sucrose; 1-alpha-D-galactosyl-myo-inositol:sucrose 6-alpha-D-galactosyltransferase; 1-alpha-D-Galactosyl-myo-inositol:sucrose 6-alpha-D-galactosyltransferase; 6-alpha-D-galactosyltransferase; R02411; RafS; alpha-D-galactosyl-(1->3)-1D-myo-inositol:sucrose 6-alpha-D-galactosyltransferase; alpha-D-galactosyl-(1->3)-myo-inositol:sucrose 6-alpha-D-galactosyltransferase; galactinol-sucrose galactosyltransferase; raffinose synthase; 2.4.1.82-RXN.d; galactinol--sucrose galactosyltransferase
EC numbers: 2.4.1.82 (galactinol--sucrose galactosyltransferase)
Source identifiers: BiGG AGMIS, KEGG R02411, KEGG R06071, Rhea 20161, ModelSEED rxn01738, ModelSEED rxn33683
MetaNetX MNXR198287
